Osmoregulation in the Halophilic Bacterium Halomonas elongata: A Case Study for Integrative Systems Biology
Osmoregulation in the Halophilic Bacterium Halomonas elongata: A Case Study for Integrative Systems Biology. Viktoria Kindzierski, et al. PLoS One. 2017;12(1):e0168818. PMC5231179, Fig 1

Metabolic reactions shown in solid red (down regulated) and solid green (up regulated) lines are regulated by salinity according to mass spectrometry (MS) and RT-qPCR analysis. Dashed arrows show reactions that are regulated based on MS data only. In addition, the regulation of activity by salinity was determined for the enzymes phosphofructokinase, malic enzyme, glutamate synthase, glutamate dehydrogenase, alanine dehydrogenase and fumarase (for details see paragraphs Carbohydrate metabolism, Tricarboxylic acid cycle and Ammonia assimilation).) Depicted is an overview of glycolysis (EMPEmbden-Meyerhof-Parnas; ED = Entner-Doudoroff) and the TCA cycle with the affiliated pathways of ectoine synthesis and glutamate synthesis. Pathway for arginine degradation via ornithine/carbamoyl-P is shown as well. Gray arrows show pathways that remain unchanged or escaped detection by proteome profiling (ND). Proteins detected by quantitative MS-analysis were considered for further investigation (RT-qPCR of the corresponding genes, enzyme assay) if the protein content changed by the factor ≥1.8 with increasing salinity. The protein content of phosphogluconate dehydratase and 2-keto-3-deoxy-phosphogluconate aldolase (dashed green arrows) was up regulated (MS-analysis) but the transcription appeared unchanged (RT-qPCR). The protein content of alanine dehydrogenase appeared up regulated according to the MS data but the transcription and enzyme activity were unchanged by salt. However, the activity of this enzyme was much higher than any other enzyme included in this study. Quantitative MS analysis revealed down regulation of glutamate dehydrogenase (gdh) at 1 M NaCl by the factor 1.79 (threshold 1.8) but was still further analyzed by enzyme assay and RT-qPCR, which proved a significant decline in enzyme activity and transcription at high salinity. The exact regulation factors derived from the MS data and the qPCR results can be found in the Supplementary Material (Figures A to W in and Tables B and C in ). DABA: L-2,4-diaminobutyrate; MS: mass spectrometry.

Candidate Homo sapiens genes, from OCR of the figure and alias matching: MAEA, ABCD1, FH, PDE12, PAEP, H6PD
